Processing of filaggrin to amino acids
KEGG network element N01931, Homo sapiens
Type: Reference

Definition:
FLG -- PADI1,PADI3+CASP14,CAPN1+BLMH -> AA

Steps:
Step 1: FLG (FLG, FLG2) is converted or moved to AA (L-Histidine, L-Serine) by PADI1,PADI3+CASP14,CAPN1+BLMH.

Metabolites:
L-Histidine (C00135)
L-Serine (C00065)

Genes:
FLG; filaggrin (GeneID 2312)
FLG2; filaggrin 2 (GeneID 388698)
PADI1; peptidyl arginine deiminase 1 (GeneID 29943)
PADI3; peptidyl arginine deiminase 3 (GeneID 51702)
CASP14; caspase 14 (GeneID 23581)
CAPN1; calpain 1 (GeneID 823)
BLMH; bleomycin hydrolase (GeneID 642)

Network maps:
Cornified envelope formation (nt06545)

Pathways:
Cornified envelope formation (hsa04382)

Diseases:
Autosomal recessive congenital ichthyosis (H00734)
Uncombable hair syndrome (H01796)

References:
Hoober JK and Eggink LL. The Discovery and Function of Filaggrin. Int J Mol Sci 23:ijms23031455 (2022) doi:10.3390/ijms23031455
Egawa G and Kabashima K. Barrier dysfunction in the skin allergy. Allergol Int 67:3-11 (2018) doi:10.1016/j.alit.2017.10.002
